MNXR167340: reaction in the MetaNetX namespace

Reaction: (9Z)-octadecenoyl-CoA + 1'-[1,2-diacyl-sn-glycero-3-phospho],3'-[1-acyl-sn-glycero-3-phospho]-glycerol = 1'-[1,2-diacyl-sn-glycero-3-phospho],3'-[1-acyl,2-(9Z)-octadecenoyl-sn-glycero-3-phospho]-glycerol + CoA
Mass and charge balanced.

The same reaction in each source database:
- Rhea 37611: 1'-[1,2-diacyl-sn-glycero-3-phospho],3'-[1-acyl-sn-glycero-3-phospho]-glycerol + (9Z)-octadecenoyl-CoA = 1'-[1,2-diacyl-sn-glycero-3-phospho],3'-[1-acyl,2-(9Z)-octadecenoyl-sn-glycero-3-phospho]-glycerol + CoA
